Carbohydrate degradation in Mycobacterium leprae (strain TN)

Class: Carbohydrate degradation

Member: Ribulose-phosphate 3-epimerase, gene rpe (ML0554), UniProt Q9CCP9, EC 5.1.3.1
  D-ribulose 5-phosphate = D-xylulose 5-phosphate [RHEA:13677]
  Cofactors: a divalent metal cation
  Evidence for the pathway: by sequence model
